An enzyme class
Reactions measured:
- Hydroxymethylbilane <-> H2O + Uroporphyrinogen III

EC 4.2.1.75, uroporphyrinogen-III synthase (SABIO-RK enzyme)
Other names: hydroxymethylbilane hydro-lyase (cyclizing; uroporphyrinogen-III-forming); porphobilinogenase; uroporphyrinogen isomerase; uroporphyrinogen III cosynthase; URO-synthase; hydroxymethylbilane hydro-lyase (cyclizing)
Class: Lyases > Carbon-oxygen lyases > Hydro-lyases